N-acetylglucosamine transport system permease protein
KEGG ortholog K10202
Symbol: ngcG

Pathways
* ABC transporters (map02010)

Functional classification
* KEGG Orthology (KO) > Brite Hierarchies > Protein families: signaling and cellular processes > Transporters
* Transporters > ABC transporters, prokaryotic type > Saccharide, polyol, and lipid transporters > N-Acetylglucosamine transporter

Cross-references
* COG: COG0395
* TC: 3.A.1.1.18

References
* Schneider E. ABC transporters catalyzing carbohydrate uptake. Res Microbiol 152:303-10 (2001) doi:10.1016/S0923-2508(01)01201-3
* Xiao X et al. The novel Streptomyces olivaceoviridis ABC transporter Ngc mediates uptake of N-acetylglucosamine and N,N'-diacetylchitobiose. Mol Genet Genomics 267:429-39 (2002) doi:10.1007/s00438-002-0640-2
* Bertram R et al. In silico and transcriptional analysis of carbohydrate uptake systems of Streptomyces coelicolor A3(2). J Bacteriol 186:1362-73 (2004) doi:10.1128/JB.186.5.1362-1373.2004
